Organism: Bos taurus
Type: enzyme
General function: Replication, recombination and repair

Associated metabolites:
trans-Aconitic acid

Protein: SKIV2L2 protein (gene SKIV2L2, UniProt A5PJZ8, BMDBP01810)